Relations of Homo sapiens PELATON in Comparative Toxicogenomics Database, through Pathway Commons

PELATON is affected by N(alpha)-methyl-L-tryptophan [PMID 31054353]; all-trans-retinoic acid [PMID 33167477]; benzo[e]pyrene [PMID 30157460]; diuron [PMID 35967413]; methapyrilene [PMID 30157460]; sodium arsenite [PMID 29301061].